Caption: Metabolic pathway of 5-aminolevulinic acid to heme
Paper: Assessing 5-Aminolevulinic Acid as a Natural Biocide Precursor for Light-Activated Eradication of Pseudomonas spp. Irena Maliszewska, et al. Int J Mol Sci. 2025 Aug;26(15). PMC12346362, F6
Pathway figure: Assessing 5-Aminolevulinic Acid as a Natural Biocide Precursor for Light-Activated Eradication of Pseudomonas spp
